# Acot6 (Acyl-coenzyme A thioesterase 6, Q32Q92), Mus musculus

Lipid metabolism enzyme curated in SwissLipids (SLP:000000558). Curated reactions: 2.

- pristanoyl-CoA + H2O => CoA + H+ + pristanate [RHEA:40416]
- H2O + phytanoyl-CoA => CoA + phytanate + H+ [RHEA:40420]